A logical model


Species
- IL12Rb1/IL12Rb2_complex: symbol csa342; levels 0-1; fixed
- IL12Rb1/IL12Rb2/IL12_complex: symbol csa343; levels 0-1
- STAT4/STAT4_complex: symbol csa346; levels 0-1
- IL9R/IL2RG/IL9_complex: symbol csa363; levels 0-1; fixed
- STAT1/STAT1_complex: symbol csa366; levels 0-1
- IFNGR1/IFNGR2_complex: symbol csa406; levels 0-1; fixed
- IFNG/IFNGR1/IFNGR2_complex: symbol csa407; levels 0-1
- CCL4,5/CCR5_complex: symbol csa409; levels 0-1
- GNAI/GNB/GNG_complex: symbol csa410; levels 0-1; fixed
- GNB/GNG_complex: symbol csa411; levels 0-1
- IKK_complex: symbol csa413; levels 0-1
- NFKB1/RELA/NFKBIA_complex: symbol csa414; levels 0-1; fixed
- NFKB1/RELA_complex_TH1 : cytoplasm: symbol csa415; levels 0-1
- NFKB1/RELA_complex_TH1 : nucleus: symbol csa416; levels 0-1
- CXCL10/CXCR3_complex: symbol csa417; levels 0-1
- IL27/IL27RA_complex: symbol csa418; levels 0-1
- IL18R1/IL18RAP_complex: symbol csa420; levels 0-1; fixed
- IL18/IL18R1/IL18RAP_complex: symbol csa421; levels 0-1
- IRAK1/IRAK4_complex: symbol csa423; levels 0-1
- LGALS9/TIM3_complex: symbol csa424; levels 0-1
- CXCL16/CXCR6_complex: symbol csa425; levels 0-1
- CD32b/igG_complex: symbol csa429; levels 0-1
- MIF/CD74_complex: symbol csa430; levels 0-1
- AGT/F2R_complex: symbol csa431; levels 0-1
- GNA12/GNA13_complex: symbol csa433; levels 0-1
- CCL2/CCR2_complex: symbol csa434; levels 0-1
- CD84/CD84_complex: symbol csa435; levels 0-1; fixed
- gas6/mertk_complex: symbol csa436; levels 0-1
- IL7/IL7R/IL2RG_complex: symbol csa438; levels 0-1; fixed; Ensembl ENSG00000104432; GeneID 3574; refseq NM_000880; hgnc 6023; hgnc IL7; UniProt P13232 IL7
- JAG1/NOTCH1_complex: symbol csa440; levels 0-1; fixed
- NICD/EP300/SKIP/CSL/MAML1_complex: symbol csa441; levels 0-1
- SEMA4/PLXNB1_complex: symbol csa442; levels 0-1
- TNF/TNFRSF1B_complex: symbol csa443; levels 0-1
- IL10/IL10RA/IL10RB_complex: symbol csa445; levels 0-1; fixed
- VCAM1/ITGA4/ITGB7_complex: symbol csa449; levels 0-1; fixed
- COL4A3/ITGA4/ITGB7_complex: symbol csa452; levels 0-1; fixed
- LTA/TNFRSF14_complex: symbol csa454; levels 0-1
- FASLG/FAS_complex: symbol csa459; levels 0-1
- icoslg/icos_complex: symbol csa460; levels 0-1; fixed
- HLA-DP/DQ/DR/TCR/CD3_complex: symbol csa462; levels 0-1; fixed
- CD28/CD86_complex: symbol csa464; levels 0-1; fixed
- TNFSF4/TNFRSF4_complex: symbol csa465; levels 0-1
- TRAF2/TRAF5_complex: symbol csa455; levels 0-1
- JAK2/TYK2_complex: symbol csa468; levels 0-1
- JAK1/JAK2_complex: symbol csa470; levels 0-1
- JAK1/JAK3_complex: symbol csa472; levels 0-1
- JAK1/TYK2_complex: symbol csa474; levels 0-1
- JAK1/JAK2/TYK2_complex: symbol csa476; levels 0-1
- TRAF2/TRAF5/TRAF6_complex: symbol csa479; levels 0-1
- TRAF1/TRAF2/TRAF3_complex: symbol csa481; levels 0-1
- HLA-DP/DQ/DR/LAG3_complex: symbol csa483; levels 0-1; fixed
- IL12_TH1 : extracellular space: symbol sa2902; levels 0-1
- STAT4: symbol sa2916; levels 0-1
- IFNg_TH1 : secreted components: symbol sa2925; levels 0-1
- IL2: symbol sa2929; levels 0-1
- apoptosis_TH1_phenotype: symbol sa2930; levels 0-1
- Cell_chemotaxis/migration_TH1_phenotype: symbol sa2931; levels 0-1
- osteoclastogenesis_signal_phenotype: symbol sa2932; levels 0-1
- tbx21_phosphorylated: symbol sa2941; levels 0-1
- tbx21: symbol sa2945; levels 0-1
- RUNX3: symbol sa2950; levels 0-1
- gata3_rna: symbol sa2982; levels 0-1
- maf_rna: symbol sa2995; levels 0-1
- inflammation_signal_phenotype: symbol sa2997; levels 0-1
- STAT1: symbol sa3093; levels 0-1
- IL12_TH1 : secreted components: symbol sa3099; levels 0-1
- IFNg_TH1 : extracellular space: symbol sa3370; levels 0-1
- CCL4_TH1 : extracellular space: symbol sa3381; levels 0-1
- CCR5: symbol sa3382; levels 0-1; fixed
- GNAI_TH1 : cytoplasm: symbol sa3388; levels 0-1
- Src: symbol sa3392; levels 0-1
- SHC1_phosphorylated: symbol sa3394; levels 0-1
- GRB2: symbol sa3396; levels 0-1
- SOS1: symbol sa3398; levels 0-1
- KRAS: symbol sa3400; levels 0-1
- RAF1: symbol sa3402; levels 0-1
- MAP2K1_phosphorylated: symbol sa3404; levels 0-1
- MAPK1_phosphorylated: symbol sa3406; levels 0-1
- PI3K_phosphorylated: symbol sa3408; levels 0-1
- AKT1: symbol sa3410; levels 0-1
- proliferation/survival_TH1_phenotype: symbol sa3417; levels 0-1
- NFKBIA_phosphorylated: symbol sa3423; levels 0-1
- IL18_TH1 : secreted components: symbol sa3430; levels 0-1
- CXCL10_TH1 : secreted components: symbol sa3434; levels 0-1
- TNFA: symbol sa3438; levels 0-1
- LTA_TH1 : secreted components: symbol sa3441; levels 0-1; fixed
- CXCL10_TH1 : extracellular space: symbol sa3443; levels 0-1
- IL27: symbol sa3447; levels 0-1; fixed
- IL18_TH1 : extracellular space: symbol sa3456; levels 0-1
- MYD88: symbol sa3463; levels 0-1
- TRAF6_phosphorylated: symbol sa3469; levels 0-1
- NIK: symbol sa3471; levels 0-1
- LGALS9: symbol sa3472; levels 0-1; fixed
- CXCL16: symbol sa3476; levels 0-1; fixed
- GNAI_TH1 : cytoplasm_active: symbol sa3481; levels 0-1
- CCL5_TH1 : secreted components: symbol sa3485; levels 0-1
- VCAM1: symbol sa3489; levels 0-1
- CCL3: symbol sa3493; levels 0-1
- CCL4_TH1 : secreted components: symbol sa3497; levels 0-1
- LAG3: symbol sa3501; levels 0-1
- igG: symbol sa3509; levels 0-1; fixed
- SHIP1: symbol sa3514; levels 0-1
- MIF: symbol sa3516; levels 0-1; UniProt P14174 MIF
- lyn: symbol sa3521; levels 0-1
- FGR: symbol sa3523; levels 0-1
- AGT: symbol sa3524; levels 0-1; fixed; UniProt P01019 AGT
- ARHGEF2: symbol sa3533; levels 0-1
- RHOA: symbol sa3535; levels 0-1
- Rac1: symbol sa3537; levels 0-1
- EOMES: symbol sa3538; levels 0-1; fixed
- mtor: symbol sa3540; levels 0-1
- CCL2: symbol sa3542; levels 0-1; fixed; hgnc CCL2; GeneID 6347; refseq NM_002982; hgnc 10618; UniProt P13500 CCL2; Ensembl ENSG00000108691
- SH2D1A: symbol sa3550; levels 0-1
- PRKCQ: symbol sa3552; levels 0-1
- GAS6: symbol sa3553; levels 0-1; fixed
- NICD: symbol sa3572; levels 0-1
- EP300: symbol sa3573; levels 0-1; fixed
- SKIP: symbol sa3574; levels 0-1; fixed
- CSL: symbol sa3575; levels 0-1; fixed
- MAML1: symbol sa3576; levels 0-1; fixed
- PLXNB1: symbol sa3582; levels 0-1; fixed
- SEMA4D: symbol sa3583; levels 0-1; fixed
- TNF: symbol sa3588; levels 0-1
- TRAF3: symbol sa3592; levels 0-1; fixed
- PTK2: symbol sa3628; levels 0-1
- LTA_TH1 : extracellular space: symbol sa3656; levels 0-1
- SEMA4A_TH1 : extracellular space: symbol sa3667; levels 0-1
- CD40LG: symbol sa3671; levels 0-1
- CXCL13: symbol sa3678; levels 0-1
- ICAM1: symbol sa3689; levels 0-1
- SEMA4A_TH1 : secreted components: symbol sa3698; levels 0-1; fixed
- TGFB1: symbol sa3701; levels 0-1; fixed
- TNFSF11: symbol sa3705; levels 0-1
- TBK1: symbol sa3733; levels 0-1
- IRF7_TH1 : cytoplasm: symbol sa3734; levels 0-1
- IRF7_TH1 : cytoplasm_active: symbol sa3735; levels 0-1
- DAXX: symbol sa3744; levels 0-1
- map3k5: symbol sa3746; levels 0-1
- MAPK8: symbol sa3748; levels 0-1
- vegfa: symbol sa3751; levels 0-1; fixed
- angiogenesis_signal_phenotype: symbol sa3752; levels 0-1
- BCL2L11: symbol sa3754; levels 0-1
- POU2F1: symbol sa3755; levels 0-1; fixed
- ZAP70: symbol sa3766; levels 0-1
- LAT_phosphorylated: symbol sa3768; levels 0-1
- PLCG1: symbol sa3770; levels 0-1
- VAV1: symbol sa3772; levels 0-1
- NFAT: symbol sa3775; levels 0-1
- RPS6KA4: symbol sa3778; levels 0-1
- CREB1_phosphorylated: symbol sa3780; levels 0-1
- TNFSF4: symbol sa3789; levels 0-1; fixed
- CCL5_TH1 : extracellular space: symbol sa3809; levels 0-1
- Cell_chemotaxis/migration_signal_phenotype: symbol sa3857; levels 0-1
- apoptosis_signal_phenotype: symbol sa3859; levels 0-1
- proliferation/survival_signal_phenotype: symbol sa3860; levels 0-1
- FASLG: symbol sa3861; levels 0-1
- PDCD1: symbol sa3863; levels 0-1; fixed

Logical rules
- IL12Rb1/IL12Rb2/IL12_complex: level 1 if sa2902 = 1 and csa342 = 1; otherwise 0
   inputs: IL12_TH1 : extracellular space (activates), IL12Rb1/IL12Rb2_complex (activates)
   Reference hsa04658+3592
- STAT4/STAT4_complex: level 1 if sa2916 = 1; otherwise 0
   inputs: STAT4 (activates)
   Reference hsa04630+6775
- STAT1/STAT1_complex: level 1 if sa3093 = 1; otherwise 0
   inputs: STAT1 (activates)
   Reference hsa04060+6772
- IFNG/IFNGR1/IFNGR2_complex: level 1 if sa3370 = 1 and csa406 = 1; otherwise 0
   inputs: IFNg_TH1 : extracellular space (activates), IFNGR1/IFNGR2_complex (activates)
   Reference hsa04658+3458
- CCL4,5/CCR5_complex: level 1 if sa3381 = 1 and sa3382 = 1 or sa3809 = 1 and sa3382 = 1; otherwise 0
   inputs: CCL4_TH1 : extracellular space (activates), CCR5 (activates), CCL5_TH1 : extracellular space (activates)
   Reference hsa04062+1234
- GNB/GNG_complex: level 1 if (csa409 = 1 or csa417 = 1 or csa431 = 1 or csa434 = 1) and csa410 = 1; otherwise 0
   inputs: GNAI/GNB/GNG_complex (activates), CCL4,5/CCR5_complex (activates), CXCL10/CXCR3_complex (activates), AGT/F2R_complex (activates), CCL2/CCR2_complex (activates)
   Reference hsa04062+2770 Reference hsa04151+2149 Reference hsa04062+729230
- IKK_complex: level 1 if sa3410 = 1 or sa3471 = 1 or sa3552 = 1 or csa455 = 1 or csa479 = 1; otherwise 0
   inputs: AKT1 (activates), NIK (activates), PRKCQ (activates), TRAF2/TRAF5_complex (activates), TRAF2/TRAF5/TRAF6_complex (activates)
   PMID 20685151, PMID 15802604
   Reference hsa04062+1147 Reference hsa0668+1147
- NFKB1/RELA_complex_TH1 : cytoplasm: level 1 if csa414 = 1 and csa413 = 1; otherwise 0
   inputs: NFKB1/RELA/NFKBIA_complex (activates), IKK_complex (activates)
- NFKB1/RELA_complex_TH1 : nucleus: level 1 if csa415 = 1; otherwise 0
   inputs: NFKB1/RELA_complex_TH1 : cytoplasm (activates)
- CXCL10/CXCR3_complex: level 1 if sa3443 = 1; otherwise 0
   inputs: CXCL10_TH1 : extracellular space (activates)
   PMID 29207310
- IL27/IL27RA_complex: level 1 if sa3447 = 1; otherwise 0
   inputs: IL27 (activates)
   Reference hsa04659+246778
- IL18/IL18R1/IL18RAP_complex: level 1 if sa3456 = 1 and csa420 = 1; otherwise 0
   inputs: IL18_TH1 : extracellular space (activates), IL18R1/IL18RAP_complex (activates)
   Reference hsa04060+3606
- IRAK1/IRAK4_complex: level 1 if sa3463 = 1; otherwise 0
   inputs: MYD88 (activates)
   PMID 28512203
- LGALS9/TIM3_complex: level 1 if sa3472 = 1 and sa3863 = 0; otherwise 0
   inputs: LGALS9 (activates), PDCD1 (inhibits)
   PMID 29027155, PMID 33547304
- CXCL16/CXCR6_complex: level 1 if sa3476 = 1; otherwise 0
   inputs: CXCL16 (activates)
   PMID 33800554
- CD32b/igG_complex: level 1 if sa3509 = 1; otherwise 0
   inputs: igG (activates)
   Reference hsa04666+2213
- MIF/CD74_complex: level 1 if sa3516 = 1; otherwise 0
   inputs: MIF (activates)
   PMID 19188446
- AGT/F2R_complex: level 1 if sa3524 = 1; otherwise 0
   inputs: AGT (activates)
   Reference hsa05200+183
- GNA12/GNA13_complex: level 1 if csa431 = 1; otherwise 0
   inputs: AGT/F2R_complex (activates)
   Reference hsa04810+2149
- CCL2/CCR2_complex: level 1 if sa3542 = 1; otherwise 0
   inputs: CCL2 (activates)
- gas6/mertk_complex: level 1 if sa3553 = 1; otherwise 0
   inputs: GAS6 (activates)
- NICD/EP300/SKIP/CSL/MAML1_complex: level 1 if sa3573 = 1 and sa3572 = 1 and sa3574 = 1 and sa3575 = 1 and sa3576 = 1; otherwise 0
   inputs: EP300 (activates), NICD (activates), SKIP (activates), CSL (activates), MAML1 (activates)
   Reference hsa04330+11317
- SEMA4/PLXNB1_complex: level 1 if sa3583 = 1 and sa3582 = 1 or sa3667 = 1 and sa3582 = 1; otherwise 0
   inputs: SEMA4D (activates), PLXNB1 (activates), SEMA4A_TH1 : extracellular space (activates)
- TNF/TNFRSF1B_complex: level 1 if sa3588 = 1; otherwise 0
   inputs: TNF (activates)
- LTA/TNFRSF14_complex: level 1 if sa3656 = 1; otherwise 0
   inputs: LTA_TH1 : extracellular space (activates)
- FASLG/FAS_complex: level 1 if sa3861 = 1; otherwise 0
   inputs: FASLG (activates)
- TNFSF4/TNFRSF4_complex: level 1 if sa3789 = 1; otherwise 0
   inputs: TNFSF4 (activates)
   PMID 26215166
- TRAF2/TRAF5_complex: level 1 if csa454 = 1; otherwise 0
   inputs: LTA/TNFRSF14_complex (activates)
   Reference hsa05168+8764
- JAK2/TYK2_complex: level 1 if csa343 = 1; otherwise 0
   inputs: IL12Rb1/IL12Rb2/IL12_complex (activates)
   Reference hsa04658+3717
- JAK1/JAK2_complex: level 1 if csa407 = 1; otherwise 0
   inputs: IFNG/IFNGR1/IFNGR2_complex (activates)
   Reference hsa04658+3459
- JAK1/JAK3_complex: level 1 if csa363 = 1 or csa438 = 1; otherwise 0
   inputs: IL9R/IL2RG/IL9_complex (activates), IL7/IL7R/IL2RG_complex (activates)
   PMID 31921158
   Reference hsa04060+3716
- JAK1/TYK2_complex: level 1 if csa445 = 1; otherwise 0
   inputs: IL10/IL10RA/IL10RB_complex (activates)
   PMID 22459704
- JAK1/JAK2/TYK2_complex: level 1 if csa418 = 1; otherwise 0
   inputs: IL27/IL27RA_complex (activates)
   PMID 15356135
- TRAF2/TRAF5/TRAF6_complex: level 1 if csa465 = 1; otherwise 0
   inputs: TNFSF4/TNFRSF4_complex (activates)
   PMID 26215166
- TRAF1/TRAF2/TRAF3_complex: level 1 if csa443 = 1; otherwise 0
   inputs: TNF/TNFRSF1B_complex (activates)
   Reference hsa04668+7133
- IL12_TH1 : extracellular space: level 1 if sa3099 = 1; otherwise 0
   inputs: IL12_TH1 : secreted components (activates)
- STAT4: level 1 if csa468 = 1; otherwise 0
   inputs: JAK2/TYK2_complex (activates)
   Reference hsa04630+6775
- IFNg_TH1 : secreted components: level 1 if csa346 = 1 and sa2941 = 1 and sa2950 = 1 and sa3538 = 1; otherwise 0
   inputs: STAT4/STAT4_complex (activates), tbx21_phosphorylated (activates), RUNX3 (activates), EOMES (activates)
   PMID 20103781, PMID 22685315, PMID 30536524
   Reference hsa04658+3458
- IL2: level 1 if csa346 = 1 and csa416 = 1 and sa3755 = 1; otherwise 0
   inputs: STAT4/STAT4_complex (activates), NFKB1/RELA_complex_TH1 : nucleus (activates), POU2F1 (activates)
   PMID 32226303, PMID 7656324
   Reference hsa04658+3558
- apoptosis_TH1_phenotype: level 1 if (sa3441 = 1 or csa424 = 1 or sa3754 = 1) and csa415 = 0; otherwise 0
   inputs: LTA_TH1 : secreted components (activates), LGALS9/TIM3_complex (activates), BCL2L11 (activates), NFKB1/RELA_complex_TH1 : cytoplasm (inhibits)
- Cell_chemotaxis/migration_TH1_phenotype: level 1 if sa3434 = 1 or sa3485 = 1 or sa3438 = 1 or sa3099 = 1; otherwise 0
   inputs: CXCL10_TH1 : secreted components (activates), CCL5_TH1 : secreted components (activates), TNFA (activates), IL12_TH1 : secreted components (activates)
- osteoclastogenesis_signal_phenotype: level 1 if sa2925 = 1; otherwise 0
   inputs: IFNg_TH1 : secreted components (activates)
- tbx21_phosphorylated: level 1 if sa2945 = 1 and sa3540 = 1; otherwise 0
   inputs: tbx21 (activates), mtor (activates)
   PMID 28424242
- tbx21: level 1 if csa346 = 1 and csa366 = 1; otherwise 0
   inputs: STAT4/STAT4_complex (activates), STAT1/STAT1_complex (activates)
   PMID 20103781, PMID 20103781
- RUNX3: level 1 if sa2941 = 1; otherwise 0
   inputs: tbx21_phosphorylated (activates)
   PMID 22685315
- gata3_rna: level 1 if csa441 = 1 and sa2950 = 0 and sa2941 = 0; otherwise 0
   inputs: RUNX3 (inhibits), tbx21_phosphorylated (inhibits), NICD/EP300/SKIP/CSL/MAML1_complex (activates)
   PMID 19933870, PMID 20399120, PMID 17658278
   Reference hsa04658+2625
- maf_rna: level 1 if sa2950 = 0; otherwise 0
   inputs: RUNX3 (inhibits)
   PMID 20103781
   Reference hsa04658+4094
- inflammation_signal_phenotype: level 1 if sa3438 = 1 or sa3441 = 1 or sa3430 = 1 or sa3099 = 1 or sa3489 = 1 or sa3493 = 1 or sa3497 = 1 or sa3689 = 1 or sa3698 = 1 or sa3735 = 1 or csa416 = 1 or sa3485 = 1 or sa3434 = 1; otherwise 0
   inputs: TNFA (activates), LTA_TH1 : secreted components (activates), IL18_TH1 : secreted components (activates), IL12_TH1 : secreted components (activates), VCAM1 (activates), CCL3 (activates), CCL4_TH1 : secreted components (activates), ICAM1 (activates), SEMA4A_TH1 : secreted components (activates), IRF7_TH1 : cytoplasm_active (activates), NFKB1/RELA_complex_TH1 : nucleus (activates), CCL5_TH1 : secreted components (activates), CXCL10_TH1 : secreted components (activates)
- STAT1: level 1 if csa470 = 1 or csa472 = 1 or csa474 = 1 or csa476 = 1; otherwise 0
   inputs: JAK1/JAK2_complex (activates), JAK1/JAK3_complex (activates), JAK1/TYK2_complex (activates), JAK1/JAK2/TYK2_complex (activates)
   PMID 31921158, PMID 22459704
   Reference hsa04060+6772 Reference hsa04658+6772 Reference hsa04659+6772
- IL12_TH1 : secreted components: level 1 if csa366 = 1; otherwise 0
   inputs: STAT1/STAT1_complex (activates)
   PMID 22306691
- IFNg_TH1 : extracellular space: level 1 if sa2925 = 1; otherwise 0
   inputs: IFNg_TH1 : secreted components (activates)
- CCL4_TH1 : extracellular space: level 1 if sa3497 = 1; otherwise 0
   inputs: CCL4_TH1 : secreted components (activates)
- GNAI_TH1 : cytoplasm: level 1 if (csa409 = 1 or csa417 = 1 or csa431 = 1 or csa434 = 1) and csa410 = 1; otherwise 0
   inputs: GNAI/GNB/GNG_complex (activates), CCL4,5/CCR5_complex (activates), CXCL10/CXCR3_complex (activates), AGT/F2R_complex (activates), CCL2/CCR2_complex (activates)
   Reference hsa04062+2770 Reference hsa04151+2149 Reference hsa04062+729230
- Src: level 1 if sa3388 = 1; otherwise 0
   inputs: GNAI_TH1 : cytoplasm (activates)
   Reference hsa04062+6714
- SHC1_phosphorylated: level 1 if sa3392 = 1; otherwise 0
   inputs: Src (activates)
   Reference hsa04062+6464
- GRB2: level 1 if sa3394 = 1 or sa3768 = 1; otherwise 0
   inputs: SHC1_phosphorylated (activates), LAT_phosphorylated (activates)
   Reference hsa04062+2885 Reference hsa04660+2885
- SOS1: level 1 if sa3396 = 1; otherwise 0
   inputs: GRB2 (activates)
   Reference hsa04061+6654
- KRAS: level 1 if sa3398 = 1 or csa436 = 1; otherwise 0
   inputs: SOS1 (activates), gas6/mertk_complex (activates)
   PMID 33562150
   Reference hsa04062+3845
- RAF1: level 1 if sa3400 = 1 or sa3523 = 1; otherwise 0
   inputs: KRAS (activates), FGR (activates)
   PMID 11376654
   Reference hsa04062+5894
- MAP2K1_phosphorylated: level 1 if sa3402 = 1; otherwise 0
   inputs: RAF1 (activates)
   Reference hsa04062+5604
- MAPK1_phosphorylated: level 1 if sa3404 = 1; otherwise 0
   inputs: MAP2K1_phosphorylated (activates)
   Reference hsa04062+5594
- PI3K_phosphorylated: level 1 if (sa3392 = 1 or csa411 = 1 or sa3481 = 1 or csa464 = 1 or sa3537 = 1 or csa436 = 1 or sa3628 = 1 or csa460 = 1 or csa465 = 1 or csa472 = 1 or csa481 = 1) and csa424 = 0 and sa3514 = 0; otherwise 0
   inputs: Src (activates), GNB/GNG_complex (activates), LGALS9/TIM3_complex (inhibits), GNAI_TH1 : cytoplasm_active (activates), SHIP1 (inhibits), CD28/CD86_complex (activates), Rac1 (activates), gas6/mertk_complex (activates), PTK2 (activates), icoslg/icos_complex (activates), TNFSF4/TNFRSF4_complex (activates), JAK1/JAK3_complex (activates), TRAF1/TRAF2/TRAF3_complex (activates)
   PMID 29027155, PMID 33800554, PMID 25942647, PMID 33562150, PMID 31921158, PMID 28623084
   Reference hsa04062+5290 Reference hsa04666+5290 Reference hsa04660+940
- AKT1: level 1 if sa3408 = 1; otherwise 0
   inputs: PI3K_phosphorylated (activates)
   Reference hsa04062+207
- proliferation/survival_TH1_phenotype: level 1 if (sa3406 = 1 or sa3780 = 1 or sa3099 = 1 or csa415 = 1) and csa424 = 0 and sa3754 = 0; otherwise 0
   inputs: MAPK1_phosphorylated (activates), LGALS9/TIM3_complex (inhibits), BCL2L11 (inhibits), CREB1_phosphorylated (activates), IL12_TH1 : secreted components (activates), NFKB1/RELA_complex_TH1 : cytoplasm (activates)
- NFKBIA_phosphorylated: level 1 if csa414 = 1 and csa413 = 1; otherwise 0
   inputs: NFKB1/RELA/NFKBIA_complex (activates), IKK_complex (activates)
- IL18_TH1 : secreted components: level 1 if csa416 = 1; otherwise 0
   inputs: NFKB1/RELA_complex_TH1 : nucleus (activates)
   PMID 29158945
- CXCL10_TH1 : secreted components: level 1 if csa416 = 1; otherwise 0
   inputs: NFKB1/RELA_complex_TH1 : nucleus (activates)
   PMID 29158945
- TNFA: level 1 if csa416 = 1; otherwise 0
   inputs: NFKB1/RELA_complex_TH1 : nucleus (activates)
   PMID 29158945
- CXCL10_TH1 : extracellular space: level 1 if sa3434 = 1; otherwise 0
   inputs: CXCL10_TH1 : secreted components (activates)
- IL18_TH1 : extracellular space: level 1 if sa3430 = 1; otherwise 0
   inputs: IL18_TH1 : secreted components (activates)
- MYD88: level 1 if csa421 = 1; otherwise 0
   inputs: IL18/IL18R1/IL18RAP_complex (activates)
   PMID 28895840
- TRAF6_phosphorylated: level 1 if csa423 = 1; otherwise 0
   inputs: IRAK1/IRAK4_complex (activates)
   PMID 9514903
- NIK: level 1 if sa3469 = 1 or csa481 = 1; otherwise 0
   inputs: TRAF6_phosphorylated (activates), TRAF1/TRAF2/TRAF3_complex (activates)
   PMID 9514903
   Reference hsa04668+9020
- GNAI_TH1 : cytoplasm_active: level 1 if sa3388 = 1 and csa425 = 1; otherwise 0
   inputs: GNAI_TH1 : cytoplasm (activates), CXCL16/CXCR6_complex (activates)
   PMID 33800554
- CCL5_TH1 : secreted components: level 1 if csa416 = 1; otherwise 0
   inputs: NFKB1/RELA_complex_TH1 : nucleus (activates)
   PMID 24737129
- VCAM1: level 1 if csa416 = 1; otherwise 0
   inputs: NFKB1/RELA_complex_TH1 : nucleus (activates)
   PMID 24045955
- CCL3: level 1 if csa416 = 1; otherwise 0
   inputs: NFKB1/RELA_complex_TH1 : nucleus (activates)
   PMID 20702408
- CCL4_TH1 : secreted components: level 1 if csa416 = 1; otherwise 0
   inputs: NFKB1/RELA_complex_TH1 : nucleus (activates)
   Reference hsa04623+6351
- LAG3: level 1 if sa3775 = 1; otherwise 0
   inputs: NFAT (activates)
   PMID 28606939
- SHIP1: level 1 if csa429 = 1; otherwise 0
   inputs: CD32b/igG_complex (activates)
   Reference hsa04666+3635
- MIF: level 1 if sa3780 = 1; otherwise 0
   inputs: CREB1_phosphorylated (activates)
   Chea : TF binding sites profiles
- lyn: level 1 if csa430 = 1; otherwise 0
   inputs: MIF/CD74_complex (activates)
   PMID 24891319
- FGR: level 1 if sa3521 = 1; otherwise 0
   inputs: lyn (activates)
   metacore : Signal transduction_MIF signaling pathway
- ARHGEF2: level 1 if csa433 = 1; otherwise 0
   inputs: GNA12/GNA13_complex (activates)
   Reference hsa04810+10672
- RHOA: level 1 if sa3533 = 1; otherwise 0
   inputs: ARHGEF2 (activates)
   Reference hsa04810+23365
- Rac1: level 1 if sa3772 = 1 and sa3535 = 0 and csa442 = 0; otherwise 0
   inputs: RHOA (inhibits), SEMA4/PLXNB1_complex (inhibits), VAV1 (activates)
   PMID 14960575
   Reference hsa04810+387 Reference hsa04360+5364
- mtor: level 1 if sa3410 = 1; otherwise 0
   inputs: AKT1 (activates)
   PMID 31323288
- SH2D1A: level 1 if csa435 = 1; otherwise 0
   inputs: CD84/CD84_complex (activates)
   PMID 17956856
- PRKCQ: level 1 if sa3550 = 1 or sa3770 = 1; otherwise 0
   inputs: SH2D1A (activates), PLCG1 (activates)
   PMID 20668219
   Reference hsa04660+5588
- NICD: level 1 if csa440 = 1; otherwise 0
   inputs: JAG1/NOTCH1_complex (activates)
- TNF: level 1 if sa3438 = 1; otherwise 0
   inputs: TNFA (activates)
- PTK2: level 1 if csa449 = 1 or csa452 = 1; otherwise 0
   inputs: VCAM1/ITGA4/ITGB7_complex (activates), COL4A3/ITGA4/ITGB7_complex (activates)
   Reference hsa04151+3676
- LTA_TH1 : extracellular space: level 1 if sa3441 = 1; otherwise 0
   inputs: LTA_TH1 : secreted components (activates)
- SEMA4A_TH1 : extracellular space: level 1 if sa3698 = 1; otherwise 0
   inputs: SEMA4A_TH1 : secreted components (activates)
- CD40LG: level 1 if csa366 = 1; otherwise 0
   inputs: STAT1/STAT1_complex (activates)
   Chea : TF binding sites profiles
- CXCL13: level 1 if csa416 = 1; otherwise 0
   inputs: NFKB1/RELA_complex_TH1 : nucleus (activates)
   PMID 31354634
- ICAM1: level 1 if csa416 = 1; otherwise 0
   inputs: NFKB1/RELA_complex_TH1 : nucleus (activates)
   Reference hsa04668+3383
- TNFSF11: level 1 if csa366 = 1; otherwise 0
   inputs: STAT1/STAT1_complex (activates)
   Chea TF binding sites profiles
- TBK1: level 1 if sa3592 = 1; otherwise 0
   inputs: TRAF3 (activates)
   PMID 29920190
- IRF7_TH1 : cytoplasm: level 1 if csa366 = 1; otherwise 0
   inputs: STAT1/STAT1_complex (activates)
   PMID 30886199
- IRF7_TH1 : cytoplasm_active: level 1 if sa3734 = 1 and sa3733 = 1; otherwise 0
   inputs: IRF7_TH1 : cytoplasm (activates), TBK1 (activates)
   PMID 19694547
- DAXX: level 1 if csa459 = 1; otherwise 0
   inputs: FASLG/FAS_complex (activates)
   Reference hsa04210+1616
- map3k5: level 1 if sa3744 = 1; otherwise 0
   inputs: DAXX (activates)
   Reference hsa04210+4217
- MAPK8: level 1 if sa3746 = 1; otherwise 0
   inputs: map3k5 (activates)
   Reference hsa04210+5599
- angiogenesis_signal_phenotype: level 1 if sa3751 = 1; otherwise 0
   inputs: vegfa (activates)
- BCL2L11: level 1 if sa3406 = 0; otherwise 0
   inputs: MAPK1_phosphorylated (inhibits)
   Reference hsa01521+10018
- ZAP70: level 1 if csa462 = 1 and csa424 = 0 and csa483 = 0; otherwise 0
   inputs: HLA-DP/DQ/DR/TCR/CD3_complex (activates), LGALS9/TIM3_complex (inhibits), HLA-DP/DQ/DR/LAG3_complex (inhibits)
   PMID 33488626
   Reference hsa04660+7535
- LAT_phosphorylated: level 1 if sa3766 = 1; otherwise 0
   inputs: ZAP70 (activates)
   Reference hsa04660+27040
- PLCG1: level 1 if sa3768 = 1 or csa411 = 1; otherwise 0
   inputs: LAT_phosphorylated (activates), GNB/GNG_complex (activates)
   Reference hsa04660+5335
- VAV1: level 1 if sa3768 = 1; otherwise 0
   inputs: LAT_phosphorylated (activates)
   PMID 29410283
- NFAT: level 1 if sa3770 = 1; otherwise 0
   inputs: PLCG1 (activates)
   PMID 31376383
- RPS6KA4: level 1 if sa3406 = 1; otherwise 0
   inputs: MAPK1_phosphorylated (activates)
   PMID 25081544
- CREB1_phosphorylated: level 1 if sa3778 = 1; otherwise 0
   inputs: RPS6KA4 (activates)
   PMID 17418381
- CCL5_TH1 : extracellular space: level 1 if sa3485 = 1; otherwise 0
   inputs: CCL5_TH1 : secreted components (activates)
- Cell_chemotaxis/migration_signal_phenotype: level 1 if sa2929 = 1 or sa3489 = 1 or sa3485 = 1 or sa3434 = 1 or sa3438 = 1 or sa3493 = 1 or sa3099 = 1; otherwise 0
   inputs: IL2 (activates), VCAM1 (activates), CCL5_TH1 : secreted components (activates), CXCL10_TH1 : secreted components (activates), TNFA (activates), CCL3 (activates), IL12_TH1 : secreted components (activates)
- apoptosis_signal_phenotype: level 1 if sa3441 = 1 and sa2929 = 0; otherwise 0
   inputs: IL2 (inhibits), LTA_TH1 : secreted components (activates)
- proliferation/survival_signal_phenotype: level 1 if sa2929 = 1 or sa3099 = 1 or sa3751 = 1 or sa3701 = 1 or sa3705 = 1; otherwise 0
   inputs: IL2 (activates), IL12_TH1 : secreted components (activates), vegfa (activates), TGFB1 (activates), TNFSF11 (activates)
- FASLG: level 1 if csa416 = 1; otherwise 0
   inputs: NFKB1/RELA_complex_TH1 : nucleus (activates)
   PMID 12655294

This is source (SBML model, repository sybila/biodivine-boolean-models).



Created by CaSQ 1.3.3